Regulon: HcpR regulon
Species: Caldicellulosiruptor saccharolyticus DSM 8903
Database: RegPrecise 3
Biological process: Nitrosative stress response
Effector: Nitric oxide
Regulator family: CRP
Regulator locus tag: Csac_1623
Regulog: HcpR - Thermoanaerobacterales
Regulator type: Transcription factor
Regulation mode: activator
Size: 3 genes in 2 operons
Method: comparative genomics reconstruction; positions are relative to the first gene's start codon

Regulated operons:
Operon frdX-hcp
  Site: TGTAACATATGTTACC at -77 (score 6.6)
  frdX (Csac_1624): 4Fe-4S ferredoxin iron-sulfur binding domain protein
  hcp (Csac_1625): Hydroxylamine reductase (EC 1.7.-.-)
Operon hcpR
  Site: GGTAACATATGTTACA at -44 (score 6.6)
  hcpR (Csac_1623): Nitric oxide-resposive transcriptional regulator HcpR, Crp family
